showacene (cpd24256) in ModelSEED biochemistry

formula C31H52, charge 0, mass 424.0; SMILES C=CC(C)(/C=C/C(C)CC/C=C(\C)CCC(C)C(=C)C)CC/C=C(\C)CCC=C(C)C; InChIKey FJYZTSTYDFHWJY-PFRWBQKDSA-N

Synonyms: 20-methyl-21,22-didehydro-20,21-dihydrobotryococcene

KEGG C20433; MetaCyc CPD-14261

Formed in:
- S-Adenosyl-L-methionine + C30 botryococcene <=> S-Adenosyl-homocysteine + H+ + showacene (rxn23540, EC 2.1.1.-)
Consumed in:
- S-Adenosyl-L-methionine + showacene <=> S-Adenosyl-homocysteine + H+ + dimethylbotryococcene (rxn23541, EC 2.1.1.-)
- S-Adenosyl-homocysteine + H+ + showacene => S-Adenosyl-L-methionine + C30 Botryococcene (rxn40072, EC 2.1.1.263)
- S-Adenosyl-L-methionine + showacene <=> S-Adenosyl-homocysteine + H+ + 3,20-Dimethyl-1,2,21,22-tetradehydro-2,3,20,21-tetrahydrobotryococcene (rxn40073)